A biochemical reaction

Equation
alpha,alpha-Trehalose + H2O <=> 2 D-Glucose

Compounds
H2O (C00001, H2O)
D-Glucose (C00031, C6H12O6)
alpha,alpha-Trehalose (C01083, C12H22O11)

Substrate-product pairs
D-Glucose / alpha,alpha-Trehalose (RC00049)

Pathways
Starch and sucrose metabolism (map00500)
Metabolic pathways (map01100)
Biosynthesis of secondary metabolites (map01110)

The reaction described above: alpha,alpha-trehalose glucohydrolase
KEGG reaction R00010

Enzymes
alpha,alpha-trehalase (EC 3.2.1.28)

Orthologs
alpha,alpha-trehalase (TREH, treA, K01194): human TREH; budding yeast NTH2, NTH1, ATH1; Arabidopsis TRE1; E. coli treA, treF
alpha,alpha-trehalase (K22934)
alpha,alpha-trehalase (ATH1, K28899): budding yeast ATH1

Comment
Same as: R06103

Cross-references
RHEA: 32678
